A drug

## Properties
- Formula: (C16H14F2N3O4S. Na)2. 3H2O
- Exact mass: 864.1459
- Mol weight: 864.75

## Efficacy
- Anti-ulcerative, Proton pump inhibitor

## Diseases
- Gastroesophageal reflux disease
- Zollinger-Ellison syndrome

## Targets
- ATP4

## Pathways of the targets
- Collecting duct acid secretion (hsa04966)
- Gastric acid secretion (hsa04971)

## Metabolism
- Enzyme: CYP2C19; CYP3A4

## Class
- Gastrointestinal agent
- DG01975  Agents for peptic ulcer
- DG01646  Proton pump inhibitor (PPI)
- Metabolizing enzyme substrate
- DG01639  CYP2C19 substrate
- DG01633  CYP3A/CYP3A4 substrate
- DG02913  CYP3A4 substrate

This drug is Pantoprazole sodium (USP).
KEGG drug D02593
Also called: Pantoprazole sodium hydrate (JAN); Protonix (TN)

## Products
- PANTOPRAZOLE (Advanced Rx of Tennessee), PANTOPRAZOLE (Dr.Reddy's Laboratories Limited), PANTOPRAZOLE (NorthStar RxLLC), PANTOPRAZOLE (NuCare Pharmaceuticals), PANTOPRAZOLE (NuCare Pharmaceuticals), PANTOPRAZOLE (NuCare Pharmaceuticals), PANTOPRAZOLE (PHOENIX RX LLC), PANTOPRAZOLE (Preferred Pharmaceuticals), PANTOPRAZOLE (ST. MARY'S MEDICAL PARK PHARMACY), PANTOPRAZOLE SODIUM (A-S Medication Solutions), PANTOPRAZOLE SODIUM (A-S Medication Solutions), PANTOPRAZOLE SODIUM (A-S Medication Solutions), PANTOPRAZOLE SODIUM (A-S Medication Solutions), PANTOPRAZOLE SODIUM (A-S Medication Solutions), PANTOPRAZOLE SODIUM (A-S Medication Solutions), PANTOPRAZOLE SODIUM (Advanced Rx Pharmacy of Tennessee), PANTOPRAZOLE SODIUM (Advanced Rx Pharmacy of Tennessee), PANTOPRAZOLE SODIUM (Advanced Rx Pharmacy of Tennessee), PANTOPRAZOLE SODIUM (Advanced Rx Pharmacy of Tennessee), PANTOPRAZOLE SODIUM (Advanced Rx of Tennessee), PANTOPRAZOLE SODIUM (Advanced Rx of Tennessee), PANTOPRAZOLE SODIUM (Ajanta Pharma USA), PANTOPRAZOLE SODIUM (Alembic Pharmaceuticals Limited), PANTOPRAZOLE SODIUM (Alembic Pharmaceuticals), PANTOPRAZOLE SODIUM (American Health Packaging), PANTOPRAZOLE SODIUM (American Health Packaging), PANTOPRAZOLE SODIUM (Amneal Pharmaceuticals LLC), PANTOPRAZOLE SODIUM (Aphena Pharma Solutions - Tennessee), PANTOPRAZOLE SODIUM (Aphena Pharma Solutions - Tennessee), PANTOPRAZOLE SODIUM (Aphena Pharma Solutions - Tennessee), PANTOPRAZOLE SODIUM (Asclemed USA), PANTOPRAZOLE SODIUM (Asclemed USA), PANTOPRAZOLE SODIUM (Asclemed USA), PANTOPRAZOLE SODIUM (Aurobindo Pharma Limited), PANTOPRAZOLE SODIUM (Aurobindo Pharma Limited), PANTOPRAZOLE SODIUM (AvPAK), PANTOPRAZOLE SODIUM (AvPAK), PANTOPRAZOLE SODIUM (BE Pharmaceuticals), PANTOPRAZOLE SODIUM (Bryant Ranch Prepack), PANTOPRAZOLE SODIUM (Bryant Ranch Prepack), PANTOPRAZOLE SODIUM (Bryant Ranch Prepack), PANTOPRAZOLE SODIUM (Bryant Ranch Prepack), PANTOPRAZOLE SODIUM (Bryant Ranch Prepack), PANTOPRAZOLE SODIUM (Bryant Ranch Prepack), PANTOPRAZOLE SODIUM (Bryant Ranch Prepack), PANTOPRAZOLE SODIUM (Burel Pharmaceuticals), PANTOPRAZOLE SODIUM (Camber Pharmaceuticals), PANTOPRAZOLE SODIUM (Camber Pharmaceuticals), PANTOPRAZOLE SODIUM (Camber Pharmaceuticals), PANTOPRAZOLE SODIUM (Cardinal Health 107), PANTOPRAZOLE SODIUM (Cardinal Health 107), PANTOPRAZOLE SODIUM (Cardinal Health 107), PANTOPRAZOLE SODIUM (Cardinal Health 107), PANTOPRAZOLE SODIUM (Cardinal Health 107), PANTOPRAZOLE SODIUM (Chartwell RX), PANTOPRAZOLE SODIUM (Coupler LLC), PANTOPRAZOLE SODIUM (Coupler LLC), PANTOPRAZOLE SODIUM (DIRECT RX), PANTOPRAZOLE SODIUM (Devatis), PANTOPRAZOLE SODIUM (Edenbridge Pharmaceuticals LLC.), PANTOPRAZOLE SODIUM (Eugia US LLC), PANTOPRAZOLE SODIUM (Fresenius Kabi USA), PANTOPRAZOLE SODIUM (Gland Pharma Limited), PANTOPRAZOLE SODIUM (Golden State Medical Supply), PANTOPRAZOLE SODIUM (Granules Pharmaceuticals), PANTOPRAZOLE SODIUM (Lannett Company), PANTOPRAZOLE SODIUM (Major Pharmaceuticals), PANTOPRAZOLE SODIUM (Major Pharmaceuticals), PANTOPRAZOLE SODIUM (Meitheal Pharmaceuticals), PANTOPRAZOLE SODIUM (Meitheal Pharmaceuticals), PANTOPRAZOLE SODIUM (Mylan Institutional), PANTOPRAZOLE SODIUM (Mylan Pharmaceuticals), PANTOPRAZOLE SODIUM (NCS HealthCare of KY), PANTOPRAZOLE SODIUM (NCS HealthCare of KY), PANTOPRAZOLE SODIUM (NorthStar Rx LLC), PANTOPRAZOLE SODIUM (NorthStar RxLLC), PANTOPRAZOLE SODIUM (Northstar Rx LLC), PANTOPRAZOLE SODIUM (Northwind Health Company), PANTOPRAZOLE SODIUM (Northwind Health Company), PANTOPRAZOLE SODIUM (Northwind Health Company), PANTOPRAZOLE SODIUM (Novadoz Pharmaceuticals LLC), PANTOPRAZOLE SODIUM (NuCare Pharmaceuticals), PANTOPRAZOLE SODIUM (NuCare Pharmaceuticals), PANTOPRAZOLE SODIUM (NuCare Pharmaceuticals), PANTOPRAZOLE SODIUM (NuCare Pharmaceuticals), PANTOPRAZOLE SODIUM (NuCare Pharmaceuticals), PANTOPRAZOLE SODIUM (NuCare Pharmaceuticals), PANTOPRAZOLE SODIUM (NuCare Pharmaceuticals), PANTOPRAZOLE SODIUM (PD-Rx Pharmaceuticals), PANTOPRAZOLE SODIUM (PD-Rx Pharmaceuticals), PANTOPRAZOLE SODIUM (PHOENIX RX LLC), PANTOPRAZOLE SODIUM (Piramal Critical Care), PANTOPRAZOLE SODIUM (Preferred Pharmaceuticals), PANTOPRAZOLE SODIUM (Proficient Rx LP), PANTOPRAZOLE SODIUM (Proficient Rx LP), PANTOPRAZOLE SODIUM (Proficient Rx LP), PANTOPRAZOLE SODIUM (Proficient Rx LP), PANTOPRAZOLE SODIUM (Proficient Rx LP), PANTOPRAZOLE SODIUM (QPharma), PANTOPRAZOLE SODIUM (QPharma), PANTOPRAZOLE SODIUM (QPharma), PANTOPRAZOLE SODIUM (Quality Care Products), PANTOPRAZOLE SODIUM (Quallent Pharmaceuticals Health LLC), PANTOPRAZOLE SODIUM (REMEDYREPACK), PANTOPRAZOLE SODIUM (REMEDYREPACK), PANTOPRAZOLE SODIUM (REMEDYREPACK), PANTOPRAZOLE SODIUM (Rising Pharma Holdings), PANTOPRAZOLE SODIUM (Safecor Health LLC), PANTOPRAZOLE SODIUM (Sagent Pharmaceuticals), PANTOPRAZOLE SODIUM (Sandoz), PANTOPRAZOLE SODIUM (St Mary's Medical Park Pharmacy), PANTOPRAZOLE SODIUM (Sun Pharmaceutical Industries Limited), PANTOPRAZOLE SODIUM (Sun Pharmaceutical Industries), PANTOPRAZOLE SODIUM (Sun Pharmaceutical Industries), PANTOPRAZOLE SODIUM (Torrent Pharmaceuticals Limited), PANTOPRAZOLE SODIUM (XLCare Pharmaceuticals), PANTOPRAZOLE SODIUM DELAYED-RELEASE (Cipla USA), PANTOPRAZOLE SODIUM DELAYED-RELEASE (Lifestar Pharma LLC), PANTOPRAZOLE SODIUM DR (Direct_Rx)

## Classification
- Anatomical Therapeutic Chemical (ATC) classification > A ALIMENTARY TRACT AND METABOLISM > A02 DRUGS FOR ACID RELATED DISORDERS > A02B DRUGS FOR PEPTIC ULCER AND GASTRO-OESOPHAGEAL REFLUX DISEASE (GORD) > A02BC Proton pump inhibitors > A02BC02 Pantoprazole
- USP drug classification > Gastrointestinal Agents > Proton Pump Inhibitors > Pantoprazole
- Drug groups > Gastrointestinal agent > DG01975  Agents for peptic ulcer > DG01646  Proton pump inhibitor (PPI) > DG00021  Pantoprazole
- Drug groups > Metabolizing enzyme substrate > DG01639  CYP2C19 substrate > DG00021  Pantoprazole
- Drug groups > Metabolizing enzyme substrate > DG01633  CYP3A/CYP3A4 substrate > DG02913  CYP3A4 substrate > DG00021  Pantoprazole
- Drug classes > Gastrointestinal agent > DG01646  Proton pump inhibitor (PPI)
- Target-based classification of drugs > Enzymes > Hydrolases (EC3) > ATPase > ATP4
- New drug approvals in the USA [br08319.html] > New molecular entities and new therapeutic biological products
- New drug approvals in Europe [br08329.html] > European public assessment reports (EPAR) authorised medicine
- New drug approvals in the USA, Europe and Japan [br08328.html] > Approval dates by FDA, EMA and PMDA
- Drug metabolizing enzymes and transporters [br08309.html] > Drug metabolizing enzymes
- Pharmacogenomic biomarkers [br08341.html] > Polymorphisms and mutations affecting drug response

## Comment
- Benzimidazole derivative
- ATC code: A02BC02
- Chemical structure group: DG00021
- Product (DG00021): D02593<US>

## Cross-references
- CAS: 164579-32-2
- PubChem: 17396764
- LigandBox: D02593
